Epirubicin
Homo sapiens, Comparative Toxicogenomics Database, MeSH D015251

Epirubicin results in increased expression of mRNA:
- ABCB1, ABCC1, ABCC2, BAX, CASP9, TP53 (PMID 22914566)
- BCL2, CASP3, FKBPL (PMID 14503796)
- MIR302B (PMID 23845851)

Epirubicin analog results in increased expression of mRNA:
- ABCB1, ABCC1, ABCC2, BCL2 (PMID 26335193)

Epirubicin results in increased expression of protein:
- BIRC5 (PMID 35872041)
- IL6 (PMID 17914082)
- IL6R (PMID 19060235)
- NPPA (PMID 1831809)

Epirubicin results in increased phosphorylation of protein:
- EIF4EBP1, MAPK1, MAPK3, RPS6KB1 (PMID 35872041)

Epirubicin results in increased activity of protein:
- CASP3, CASP9 (PMID 23867903)

Epirubicin affects the mutagenesis of gene:
- PML, RARA (PMID 19884644)

Interactions in context:
- 3',4',7-trihydroxyisoflavone inhibits the reaction [Epirubicin results in increased expression of ABCB1 mRNA] (PMID 22914566)
- ABCB1 protein affects the susceptibility to [Fluorouracil co-treated with Epirubicin co-treated with Cyclophosphamide] (PMID 12576456)
- [Epirubicin analog co-treated with chrysophsin analog] results in increased expression of ABCB1 mRNA (PMID 26335193)
- [Epirubicin co-treated with chrysophsin] results in increased expression of ABCB1 mRNA (PMID 26335193)
- formononetin inhibits the reaction [Epirubicin results in increased expression of ABCB1 mRNA] (PMID 23867903)
- 3',4',7-trihydroxyisoflavone inhibits the reaction [Epirubicin results in increased expression of ABCC1 mRNA] (PMID 22914566)
- ABCC1 protein affects the susceptibility to [Fluorouracil co-treated with Epirubicin co-treated with Cyclophosphamide] (PMID 12576456)
- ABCC1 protein results in decreased susceptibility to Epirubicin (PMID 12657726, 7954421)
- formononetin inhibits the reaction [Epirubicin results in increased expression of ABCC1 mRNA] (PMID 23867903)
- 3',4',7-trihydroxyisoflavone inhibits the reaction [Epirubicin results in increased expression of ABCC2 mRNA] (PMID 22914566)
- formononetin inhibits the reaction [Epirubicin results in increased expression of ABCC2 mRNA] (PMID 23867903)
- ABCG2 protein affects the susceptibility to [Fluorouracil co-treated with Epirubicin co-treated with Cyclophosphamide] (PMID 12576456)
- ABCG2 protein results in decreased susceptibility to Epirubicin (PMID 10606239)
- Epirubicin binds to and results in decreased activity of AR protein (PMID 25752796)
- Epirubicin binds to and results in increased activity of AR protein (PMID 25752796)
- [baicalein 5,6,7-trimethyl ether co-treated with Epirubicin] results in increased expression of ATG7 mRNA (PMID 38040128)
- 3',4',7-trihydroxyisoflavone promotes the reaction [Epirubicin results in increased expression of BAX mRNA] (PMID 22914566)
- [baicalein 5,6,7-trimethyl ether co-treated with Epirubicin] results in increased expression of BAX protein (PMID 38040128)
- chrysophsin promotes the reaction [Epirubicin results in increased expression of BAX mRNA] (PMID 26335193)
- [Epirubicin analog co-treated with chrysophsin analog] results in increased expression of BAX mRNA (PMID 26335193)
- Epirubicin promotes the reaction [3',4',7-trihydroxyisoflavone results in increased expression of BAX mRNA] (PMID 22914566)
- Epirubicin promotes the reaction [chrysophsin results in increased expression of BAX mRNA] (PMID 26335193)
- formononetin promotes the reaction [Epirubicin results in increased expression of BAX mRNA] (PMID 23867903)
- [Epirubicin analog co-treated with chrysophsin analog] results in increased expression of BCL2 mRNA (PMID 26335193)
- [Epirubicin co-treated with chrysophsin] results in increased expression of BCL2 mRNA (PMID 26335193)
- [baicalein 5,6,7-trimethyl ether co-treated with Epirubicin] results in increased expression of BECN1 protein (PMID 38040128)
- BIRC5 protein results in decreased susceptibility to Epirubicin (PMID 16188142)
- Gossypol inhibits the reaction [Epirubicin results in increased expression of BIRC5 protein] (PMID 35872041)
- [Gossypol results in decreased phosphorylation of EIF4EBP1 protein] inhibits the reaction [Epirubicin results in increased expression of BIRC5 protein] (PMID 35872041)
- MK 2206 inhibits the reaction [Epirubicin results in increased expression of BIRC5 protein] (PMID 35872041)
- BIRC6 results in decreased susceptibility to Epirubicin (PMID 21542283)
- 3',4',7-trihydroxyisoflavone promotes the reaction [Epirubicin results in increased expression of CASP3 mRNA] (PMID 22914566)
- chrysophsin promotes the reaction [Epirubicin results in increased expression of CASP3 mRNA] (PMID 26335193)
- [Epirubicin analog co-treated with chrysophsin analog] results in increased expression of CASP3 mRNA (PMID 26335193)
- Epirubicin promotes the reaction [3',4',7-trihydroxyisoflavone results in increased activity of CASP3 protein] (PMID 22914566)
- Epirubicin promotes the reaction [3',4',7-trihydroxyisoflavone results in increased expression of CASP3 mRNA] (PMID 22914566)
- Epirubicin promotes the reaction [chrysophsin results in increased expression of CASP3 mRNA] (PMID 26335193)
- Epirubicin promotes the reaction [formononetin results in increased activity of CASP3 protein] (PMID 23867903)
- Epirubicin promotes the reaction [formononetin results in increased expression of CASP3 mRNA] (PMID 23867903)
- Epirubicin results in increased activity of and affects the localization of CASP3 protein (PMID 15996160)
- formononetin promotes the reaction [Epirubicin results in increased activity of CASP3 protein] (PMID 23867903)
- formononetin promotes the reaction [Epirubicin results in increased expression of CASP3 mRNA] (PMID 23867903)
- Epirubicin promotes the reaction [formononetin results in increased activity of CASP8 protein] (PMID 23867903)
- Epirubicin promotes the reaction [formononetin results in increased expression of CASP8 mRNA] (PMID 23867903)
- 3',4',7-trihydroxyisoflavone promotes the reaction [Epirubicin results in increased expression of CASP9 mRNA] (PMID 22914566)
- chrysophsin promotes the reaction [Epirubicin results in increased expression of CASP9 mRNA] (PMID 26335193)
- [Epirubicin analog co-treated with chrysophsin analog] results in increased expression of CASP9 mRNA (PMID 26335193)
- Epirubicin promotes the reaction [3',4',7-trihydroxyisoflavone results in increased activity of CASP9 protein] (PMID 22914566)
- Epirubicin promotes the reaction [3',4',7-trihydroxyisoflavone results in increased expression of CASP9 mRNA] (PMID 22914566)
- Epirubicin promotes the reaction [chrysophsin results in increased expression of CASP9 mRNA] (PMID 26335193)
- Epirubicin promotes the reaction [formononetin results in increased activity of CASP9 protein] (PMID 23867903)
- Epirubicin promotes the reaction [formononetin results in increased expression of CASP9 mRNA] (PMID 23867903)
- formononetin promotes the reaction [Epirubicin results in increased activity of CASP9 protein] (PMID 23867903)
- formononetin promotes the reaction [Epirubicin results in increased expression of CASP9 mRNA] (PMID 23867903)
- DPYD protein affects the susceptibility to [Fluorouracil co-treated with Epirubicin] (PMID 16646564)
- EGFR protein affects the susceptibility to [Epirubicin co-treated with CMF regimen] (PMID 18768436)
- Gossypol inhibits the reaction [Epirubicin results in increased phosphorylation of EIF4EBP1 protein] (PMID 35872041)
- MK 2206 inhibits the reaction [Epirubicin results in increased phosphorylation of EIF4EBP1 protein] (PMID 35872041)
- ERBB2 protein affects the susceptibility to [Epirubicin co-treated with CMF regimen] (PMID 18768436)
- ERBB2 protein affects the susceptibility to [Fluorouracil co-treated with Epirubicin co-treated with Cyclophosphamide] (PMID 16446318, 16682728)
- ERBB3 protein affects the susceptibility to [Epirubicin co-treated with CMF regimen] (PMID 18768436)
- Epirubicin binds to and results in decreased activity of ESR1 protein (PMID 25752796)
- Epirubicin binds to and results in decreased activity of ESR2 protein (PMID 25752796)
- Gossypol inhibits the reaction [Epirubicin results in increased phosphorylation of MAPK1 protein] (PMID 35872041)
- Gossypol inhibits the reaction [Epirubicin results in increased phosphorylation of MAPK3 protein] (PMID 35872041)
- MARVELD1 protein results in increased susceptibility to Epirubicin (PMID 31205918)
- MIR302B mRNA results in increased susceptibility to Epirubicin (PMID 23845851)
- Epirubicin inhibits the reaction [Chenodeoxycholic Acid promotes the reaction [NR1H4 protein affects the localization of NCOA2 protein]] (PMID 25257666)
- Epirubicin inhibits the reaction [Chenodeoxycholic Acid results in increased activity of NR1H4 protein] (PMID 25257666)
- Epirubicin inhibits the reaction [pregna-4,17-diene-3,16-dione results in decreased activity of NR1H4 protein] (PMID 25257666)
- Epirubicin inhibits the reaction [Rifampin results in increased activity of NR1I2 protein] (PMID 29356861)
- [Gossypol co-treated with Epirubicin] results in increased cleavage of PARP1 protein (PMID 35872041)
- Epirubicin binds to and results in decreased activity of PGR protein (PMID 25752796)
- PHLDA2 results in increased susceptibility to Epirubicin (PMID 22021909)
- Gossypol inhibits the reaction [Epirubicin results in increased phosphorylation of RPS6KB1 protein] (PMID 35872041)
- MK 2206 inhibits the reaction [Epirubicin results in increased phosphorylation of RPS6KB1 protein] (PMID 35872041)
- S100P protein results in increased susceptibility to Epirubicin (PMID 18636193)
- SOD2 protein affects the susceptibility to Epirubicin (PMID 9569045)
- [baicalein 5,6,7-trimethyl ether co-treated with Epirubicin] results in decreased expression of TGFB1 mRNA (PMID 38040128)
- Epirubicin binds to and results in decreased activity of THRA protein (PMID 25752796)
- Epirubicin binds to and results in decreased activity of THRB protein (PMID 25752796)
- TOP2A protein affects the susceptibility to [Cyclophosphamide co-treated with Epirubicin co-treated with Fluorouracil] (PMID 18465341)
- TOP2A protein affects the susceptibility to [Fluorouracil co-treated with Epirubicin co-treated with Cyclophosphamide] (PMID 16682728)
- 3',4',7-trihydroxyisoflavone promotes the reaction [Epirubicin results in increased expression of TP53 mRNA] (PMID 22914566)
- chrysophsin promotes the reaction [Epirubicin results in increased expression of TP53 mRNA] (PMID 26335193)
- [Epirubicin analog co-treated with chrysophsin analog] results in increased expression of TP53 mRNA (PMID 26335193)
- Epirubicin promotes the reaction [3',4',7-trihydroxyisoflavone results in increased expression of TP53 mRNA] (PMID 22914566)
- Epirubicin promotes the reaction [chrysophsin results in increased expression of TP53 mRNA] (PMID 26335193)
- [Epirubicin co-treated with Cyclophosphamide] results in increased expression of TYMP protein (PMID 15150550)
- VEGFC mRNA results in increased susceptibility to [Paclitaxel co-treated with Epirubicin co-treated with CMF regimen] (PMID 23146280)

Effects on cell and tissue processes:
- [Epirubicin co-treated with chrysophsin] results in increased apoptotic DNA fragmentation, in HeLa Cells (PMID 26335193)
- [Epirubicin analog co-treated with chrysophsin analog] results in increased apoptotic process, in HeLa Cells (PMID 26335193)
- Epirubicin analog results in increased apoptotic process, in HeLa Cells (PMID 26335193)
- Epirubicin results in increased apoptotic process, in Mammary Glands, Human, Cell Line, Tumor (PMID 15108350)
- Epirubicin results in increased apoptotic process, in HeLa Cells (PMID 26335193)
- [Epirubicin results in increased expression of MIR302B mRNA] which affects apoptotic process, in Bone and Bones, Cell Line, Tumor (PMID 23845851)
- Vorinostat promotes the reaction [Epirubicin results in increased apoptotic process], in Mammary Glands, Human, Cell Line, Tumor (PMID 15108350)
- [chrysophsin analog co-treated with Epirubicin analog] results in increased cell death, in HeLa Cells (PMID 26335193)
- [Cyclosporine results in increased susceptibility to Epirubicin] which results in increased cell death, in Larynx, Cell Line, Tumor (PMID 7579561)
- Epirubicin analog results in increased cell death, in Colon, Cell Line, Tumor (PMID 26335193)
- Epirubicin analog results in increased cell death, in Cell Line, Tumor (PMID 26335193)
- [Tacrolimus results in increased susceptibility to Epirubicin] which results in increased cell death, in Larynx, Cell Line, Tumor (PMID 7579561)
- Epirubicin results in increased DNA catabolic process (PMID 19884644)
- [Epirubicin analog co-treated with chrysophsin analog] results in increased hydrogen peroxide biosynthetic process, in HeLa Cells (PMID 26335193)
- Epirubicin analog results in increased hydrogen peroxide biosynthetic process, in HeLa Cells (PMID 26335193)
- [Epirubicin co-treated with chrysophsin] results in increased hydrogen peroxide biosynthetic process, in HeLa Cells (PMID 26335193)
- Epirubicin results in increased hydrogen peroxide biosynthetic process, in HeLa Cells (PMID 26335193)
- Epirubicin affects negative regulation of cell population proliferation, in Bone and Bones, Cell Line, Tumor (PMID 23845851)
- MIR302B mRNA promotes the reaction [Epirubicin affects negative regulation of cell population proliferation], in Bone and Bones, Cell Line, Tumor (PMID 23845851)
- [baicalein 5,6,7-trimethyl ether co-treated with Epirubicin] results in increased positive regulation of apoptotic DNA fragmentation, in Hep G2 Cells (PMID 38040128)
- BIRC5 inhibits the reaction [Epirubicin results in increased positive regulation of apoptotic process], in Liver, Cell Line, Tumor (PMID 35872041)
- BIRC5 inhibits the reaction [Gossypol promotes the reaction [Epirubicin results in increased positive regulation of apoptotic process]], in Liver, Cell Line, Tumor (PMID 35872041)
- Epirubicin results in increased positive regulation of apoptotic process, in Liver, Cell Line, Tumor (PMID 35872041)
- Gossypol promotes the reaction [Epirubicin results in increased positive regulation of apoptotic process], in Liver, Cell Line, Tumor (PMID 35872041)
- Epirubicin results in increased positive regulation of cell death, in Bone and Bones, Osteocytes, Cell Line, Tumor (PMID 25078587)
- [Epirubicin results in increased expression of MIR302B mRNA] which affects regulation of cell cycle, in Bone and Bones, Cell Line, Tumor (PMID 23845851)
- Epirubicin affects regulation of mitochondrial membrane potential, in HeLa Cells (PMID 26335193)
- Epirubicin analog affects regulation of mitochondrial membrane potential, in HeLa Cells (PMID 26335193)
- [Epirubicin analog co-treated with chrysophsin analog] affects regulation of mitochondrial membrane potential, in HeLa Cells (PMID 26335193)
- [Epirubicin co-treated with chrysophsin] affects regulation of mitochondrial membrane potential, in HeLa Cells (PMID 26335193)
- [Methotrexate results in decreased response to antineoplastic agent] which results in decreased susceptibility to Epirubicin, in Bone and Bones, Osteocytes, Cell Line, Tumor (PMID 25078587)
- [Paclitaxel results in decreased response to antineoplastic agent] which results in decreased susceptibility to Epirubicin, in Ovary, Cell Line, Tumor (PMID 29618387)
- [Epirubicin analog co-treated with chrysophsin analog] results in increased superoxide anion generation, in HeLa Cells (PMID 26335193)
- Epirubicin analog results in increased superoxide anion generation, in HeLa Cells (PMID 26335193)
- [Epirubicin co-treated with chrysophsin] results in increased superoxide anion generation, in HeLa Cells (PMID 26335193)
- Epirubicin results in increased superoxide anion generation, in HeLa Cells (PMID 26335193)
